Pathway figure: Disequilibrium between the classic renin-angiotensin system and its opposing arm in SARS-CoV-2-related lung injury
Paper: Disequilibrium between the classic renin-angiotensin system and its opposing arm in SARS-CoV-2-related lung injury. Riccardo Sarzani, et al. Am J Physiol Lung Cell Mol Physiol. 2020 Aug 1;319(2):L325-L336. PMC7414236, F2
Candidate Mus musculus genes, from OCR of the figure and alias matching: Ace2, Ace, Ad, Ang3, Ang2, Ang4, Ang5, Ang6

Caption: Schematic of the “classic renin-angiotensin system (RAS)” and “anti-RAS” arms in different conditions as follows: physiology (A, top), severe acute respiratory syndrome coronavirus 2 (SARS-CoV-2) infection (A, bottom), angiotensin II type 1 receptor blocker (ARB) therapy (B, top), and angiotensin-converting enzyme inhibitor (ACE-I) therapy (B, bottom). The schematic includes circulating factors and local synthesis by the main cells involved (pneumocytes type 1 and 2, interstitial mesenchymal cells, and capillary endothelium). The thickness of the connecting lines and arrows or dashed arrows represents proportional increases or reductions of the pathways. SARS-CoV-2 infection might lead to a downregulation of ACE2 with a consequent decrease of the anti-RAS arm, mainly Ang(1–7) and alamandine. Treatment with ARB could counteract this imbalance, through angiotensin II type 1 receptor (AT1R) blockade and the angiotensin II (Ang II) increase, moving the pathway toward anti-RAS prevalence. The reequilibrium of the anti-RAS arm could be done also likely by treatment with ACE-I through a different mechanism [increased availability of Ang(1–9), decreased degradation of Ang(1–7)] that also involves angiotensin II type 2 receptor (AT2R) stimulation. ACE, angiotensin-converting enzyme; ACE2, angiotensin-converting enzyme 2; Ang, angiotensin; AD, aspartate decarboxylase; MasR, Mas receptor; MrgD, Mas-related G protein-coupled receptor D; AT1R, angiotensin II type 1 receptor; AT2R, angiotensin II type 2 receptor.
